1D-myo-inositol hexakisphosphate biosynthesis V (from Ins(1,3,4)P3)

Organism: Arabidopsis thaliana
Source: AraCyc PMN 17

Reaction steps:
1. D-myo-inositol (1,3,4)-trisphosphate + ATP => H+ + D-myo-inositol (1,3,4,6)-tetrakisphosphate + ADP (EC 2.7.1.159; 2.7.1.133-RXN)
   enzyme: inositol-1,3,4-trisphosphate 5/6-kinase, encoded by AT4G08170; evidence: PMID 23595027
   enzyme: inositol-1,3,4-trisphosphate 5/6-kinase, encoded by AT4G33770, AT2G43980
   enzyme: Ins(1,3,4)P3 6-kinase, encoded by AT5G16760; evidence: PMID 9126335. Note: The Arabidopsis thaliana gene AT5g16760 encodes a protein with Ins(1,3,4) 5-/6-kinase activity. AtIpk1 was recombinantly expressed in E.coli and purified to test its substrate specificity. The enzyme was shown to use Ins(1,3,4)P3 as a substrate to produce Ins(1,3,4,5)P4 and Ins(1,3,4,6)P4 in a 3:1 ratio [PMID 9126335]. No evidence of the phosphorylation of Ins(1,4,5)P3, Ins(1,4)P2, Ins(1)P, Ins(2)P, Ins(3)P or cyclic Ins(1,2)P by the recombinant protein was found [PMID 9126335].
2. D-myo-inositol (1,3,4,6)-tetrakisphosphate + ATP => H+ + D-myo-inositol 1,3,4,5,6-pentakisphosphate + ADP (EC 2.7.1.140; 2.7.1.140-RXN)
   enzyme: polyphosphate 5-kinase, encoded by IPK2β (AT5G61760); evidence: PMID 16107538, 12226109. Note: The Arabidopsis thaliana gene IPK2β encodes a protein with inositol polyphosphate 6-/3-/5-kinase activity. AtIpk2β's 6-/3-kinase activity is predominant, and this enzyme was shown to convert Ins(1,4,5)P3 to Ins(1,3,4,5,6)P5, predominantly via an Ins(1,4,5,6)P4 intermediate. This enzyme was also shown to display a novel 5-kinase activity towards Ins(1,3,4,6)P4 and Ins(1,2,3,4,6)P5 [PMID 12226109]. The protein was recombinantly expressed in E.coli and purified to test its substrate specificity. The enzyme was also shown to restore inositol polyphosphate production and the temperature-sensitive growth of ipk2Δ yeast mutant lacking but not that of yeast mutants ipk1Δ or kcs1Δ [PMID 12226109].
   enzyme: polyphosphate 5-kinase, encoded by IPK2α (AT5G07370); evidence: PMID 16107538, 12226109. Note: The Arabidopsis thaliana gene IPK2α encodes a protein with inositol polyphosphate 6-/3-/5-kinase activity. AtIpk2α 6-/3-kinase activity is predominant, and this enzyme was shown to convert Ins(1,4,5)P3 to Ins(1,3,4,5,6)P5, predominantly via an Ins(1,4,5,6)P4 intermediate. This enzyme was also shown to display a novel 5-kinase activity towards Ins(1,3,4,6)P4 and Ins(1,2,3,4,6)P5 [PMID 12226109]. The protein was recombinantly expressed in E.coli and purified to test its substrate specificity. The enzyme was also shown to restore inositol polyphosphate production and the temperature-sensitive growth of ipk2Δ yeast mutant lacking but not that of yeast mutants ipk1Δ or kcs1Δ [PMID 12226109].
3. D-myo-inositol (1,3,4)-trisphosphate + ATP <=> H+ + D-myo-inositol (1,3,4,5)-tetrakisphosphate + ADP (EC 2.7.1.159; 2.7.1.139-RXN)
   enzyme: inositol-1,3,4-trisphosphate 5/6-kinase, encoded by AT4G08170; evidence: PMID 23595027
   enzyme: inositol-1,3,4-trisphosphate 5/6-kinase, encoded by AT4G33770, AT2G43980
   enzyme: Ins(1,3,4)P3 5-kinase, encoded by AT5G16760; evidence: PMID 9126335. Note: The Arabidopsis thaliana gene AT5g16760 encodes a protein with Ins(1,3,4) 5-/6-kinase activity. AtIpk1 was recombinantly expressed in E.coli and purified to test its substrate specificity. The enzyme was shown to use Ins(1,3,4)P3 as a substrate to produce Ins(1,3,4,5)P4 and Ins(1,3,4,6)P4 in a 3:1 ratio [PMID 9126335]. No evidence of the phosphorylation of Ins(1,4,5)P3, Ins(1,4)P2, Ins(1)P, Ins(2)P, Ins(3)P or cyclic Ins(1,2)P by the recombinant protein was found [PMID 9126335].
4. D-myo-inositol (1,3,4,5)-tetrakisphosphate + ATP => H+ + D-myo-inositol 1,3,4,5,6-pentakisphosphate + ADP (EC 2.7.1.151; RXN-7184)
   enzyme: polyphosphate 6-kinase, encoded by IPK2β (AT5G61760); evidence: PMID 16107538, 12226109. Note: The Arabidopsis thaliana gene IPK2β encodes a protein with inositol polyphosphate 6-/3-/5-kinase activity. AtIpk2β's 6-/3-kinase activity is predominant, and this enzyme was shown to convert Ins(1,4,5)P3 to Ins(1,3,4,5,6)P5, predominantly via an Ins(1,4,5,6)P4 intermediate. This enzyme was also shown to display a novel 5-kinase activity towards Ins(1,3,4,6)P4 and Ins(1,2,3,4,6)P5 [PMID 12226109]. The protein was recombinantly expressed in E.coli and purified to test its substrate specificity. The enzyme was also shown to restore inositol polyphosphate production and the temperature-sensitive growth of ipk2Δ yeast mutant lacking but not that of yeast mutants ipk1Δ or kcs1Δ [PMID 12226109].
   enzyme: polyphosphate 6-kinase, encoded by IPK2α (AT5G07370); evidence: PMID 16107538, 12226109. Note: The Arabidopsis thaliana gene IPK2α encodes a protein with inositol polyphosphate 6-/3-/5-kinase activity. AtIpk2α 6-/3-kinase activity is predominant, and this enzyme was shown to convert Ins(1,4,5)P3 to Ins(1,3,4,5,6)P5, predominantly via an Ins(1,4,5,6)P4 intermediate. This enzyme was also shown to display a novel 5-kinase activity towards Ins(1,3,4,6)P4 and Ins(1,2,3,4,6)P5 [PMID 12226109]. The protein was recombinantly expressed in E.coli and purified to test its substrate specificity. The enzyme was also shown to restore inositol polyphosphate production and the temperature-sensitive growth of ipk2Δ yeast mutant lacking but not that of yeast mutants ipk1Δ or kcs1Δ [PMID 12226109].
5. ATP + D-myo-inositol 1,3,4,5,6-pentakisphosphate => ADP + phytate + H+ (EC 2.7.1.158; RXN-7163)
   enzyme: inositol-pentakisphosphate 2-kinase, encoded by AT1G58643, AT1G22100, AT1G59312, AT1G58936, AT1G59171
   enzyme: polyphosphate 2-kinase, encoded by IPK1 (AT5G42810); evidence: PMID 16107538. Note: The Arabidopsis thaliana gene IPK1 encodes a protein with inositol polyphosphate 2-kinase activity. AtIpk1 was recombinantly expressed in E.coli and purified to test its substrate specificity. In the Arabidopsis thaliana atipk1-1 mutants containing a T-DNA insertion in the IPK1 gene, seed phytate (InsP6) levels are reduced by 83% of that of wild-type Arabidopsis plants [PMID 16107538]. Interestingly, the levels of InsP6 precursors (InsP4 and InsP5) increased significantly leading to the production of a total amount of IPs similar to that of wild-type.
   follows step 2

Genes (12): AT4G08170, AT4G33770, ITPK1, ITPK4, IPK2BETA, IPK2a, AT1G58643, AT1G22100, AT1G59312, AT1G58936, IPK1, AT1G59171

Identifier: PWY-6554
Pathway class: Phytate Biosynthesis
Linked pathways: phytate -> inositol pyrophosphates biosynthesis
References: PMID 14568069, 9838040, 15700415, 9114007, 9334307

Summary:
Supporting evidence for this pathway in Arabidopsis thaliana col: This pathway is on the list of Accept-If-Predicted Pathways (AIPP) generated for the COMET project, which includes pathways that are present widely throughout the plant kingdom. The AIPP list contains pathways that are automatically accepted if they are predicted for any plant species database. However, AIPP pathways are not automatically imported into databases if they are not predicted by the Pathologic program. Summary from MetaCyc: General Background phytate (phytate, phytic acid) is one of the most prevalent forms of phosphorylated inositols in the eukaryotic cell, with a total concentration of 15-100 μM [PMID 3426614, 1684044, 8435066]. It's cellular distribution is not completely known - some of it is soluble, some is "wall-papered" around membranes, while some is bound to proteins [PMID 9838040]. In plant seeds, large amount of phytate are complexed with cations and deposited as globular inclusions in membrane-bound storage bodies [PMID 15700415]. The compound has been proposed to have a number of signaling roles, including regulation of insulin exocytosis [PMID 9114007], regulation of nuclear mRNA export [PMID 10390371, 10683435], binding of the clathrin assembly proteins AP2 and AP3 [PMID 1849645, 1371119], inhibition of clathrin cage assembly [PMID 7814377, 7829485], and inhibition of serine and threonine protein phosphatases that are thought to regulate L-type Ca2+ channels [PMID 9334307]. About This Pathway In plant cells phytate serves as a storage form of myo-inositol, phosphate and mineral nutrients for utilization during seed germination and seedling growth. It is deposited within single-membrane storage organelles referred to as protein bodies and is usually present as mixed complexes with different cations, including K+, Mg2+, Ca2+, Fe2+, and Zn2+, known as phytin [PMID 11590064, 8744268]. Although phytin only makes up about 1% of the seed weight, it may contain up to 80% of the total seed phosphorus [PMID 15700415]. Phytate is also present in other plant tissues and organs such as pollen, roots, tuber and turions in smaller quantities [PMID 14568069]. One phytate biosynthetic pathway found in plants proceeds from D-myo-inositol (1,4,5)-trisphosphate (produced by phospholipase C) as described in 1D-myo-inositol hexakisphosphate biosynthesis I (from Ins(1,4,5)P3) by a series of successive phosphorylations carried out by only two enzymes. A second, indirect pathway, has been suggested to occur via D-myo-inositol (1,3,4)-trisphosphate. The pathway is indirect because D-myo-inositol (1,3,4)-trisphosphate itself is produced from D-myo-inositol (1,4,5)-trisphosphate (see D-myo-inositol (1,3,4)-trisphosphate biosynthesis). However, once formed, D-myo-inositol (1,3,4)-trisphosphate can be phosphorylated by myo-inositol-1,3,4-trisphosphate 5/6-kinase (AT5G16760), an enzyme that does not recognize D-myo-inositol (1,4,5)-trisphosphate as substrate [PMID 14568069]. The products of AT5G16760 are then phosphorylated further by the same enzymes used in 1D-myo-inositol hexakisphosphate biosynthesis I (from Ins(1,4,5)P3).
